A mathematical model

Component interface
  values: Vm = -150 mV, cMgADP = 0.01 concentration, cNa_i = 50 concentration
  d(Vm)/dtime = 1
  d(cMgADP)/dtime = 0
  d(cNa_i)/dtime = 0
Component NaK_pump
  values: body_temp = 310 kelvin, gas_const = 8.314 gas constant, faraday_const = 96485 faraday constant, k1 = 1050 rate, minus_k1 = 172.1 minus k1 rate, k2 = 481 rate, minus_k2 = 40.1 rate, k3 = 2000 rate, minus_k3 = 79287.1 minus k3 rate, k4 = 320 rate, minus_k4 = 40.1 rate, eq_Na_base_e = 15.5 concentration, eq_Na_base_i = 2.49 concentration, eq_K_e = 0.213 concentration, eq_K_i = 0.5 concentration, eq_MgATP = 2.51 concentration, eq_HPi = 0.000169 concentration, eq_KPi = 292 concentration, eq_NaPi = 224 concentration, cNa_e = 150 concentration, cK_e = 5.4 concentration, cK_i = 140 concentration, cMgATP = 9.8 concentration, cPi_sum = 4.2 concentration, cH = 8.1283e-05 concentration, partition_factor = -0.0312887
  cPi = cPi_sum / (1 + cK_i / eq_KPi + cH / eq_HPi + cNa_i / eq_NaPi)
  dG_Na = gas_const * body_temp * ln(cNa_e / cNa_i) - faraday_const * 0.001 * Vm
  dG_K = gas_const * body_temp * ln(cK_i / cK_e) + faraday_const * 0.001 * Vm
  dG_pump = 2 * dG_K + 3 * dG_Na
  dG_ATP = -29600 - gas_const * body_temp * ln(cMgATP / (0.001 * cMgADP * cPi))
  net_free_energy = dG_ATP + dG_pump
  dimless_Na_i = cNa_i / (eq_Na_base_i * exp(partition_factor * faraday_const * 0.001 * Vm / (3 * gas_const * body_temp)))
  dimless_Na_e = cNa_e / (eq_Na_base_e * exp((1 + partition_factor) * faraday_const * 0.001 * Vm / (3 * gas_const * body_temp)))
  dimless_K_i = cK_i / eq_K_i
  dimless_K_e = cK_e / eq_K_e
  dimless_MgATP = cMgATP / eq_MgATP
  alpha1 = k1 * dimless_Na_i^3 / ((1 + dimless_Na_i)^3 + (1 + dimless_K_i)^2 - 1)
  alpha2 = k2
  alpha3 = k3 * dimless_K_e^2 / ((1 + dimless_Na_e)^3 + (1 + dimless_K_e)^2 - 1)
  alpha4 = k4 * dimless_MgATP / (1 + dimless_MgATP)
  minus_alpha1 = minus_k1 * cMgADP
  minus_alpha2 = minus_k2 * dimless_Na_e^3 / ((1 + dimless_Na_e)^3 + (1 + dimless_K_e)^2 - 1)
  minus_alpha3 = minus_k3 * cPi * cH / (1 + dimless_MgATP)
  minus_alpha4 = minus_k4 * dimless_K_i^2 / ((1 + dimless_Na_i)^3 + (1 + dimless_K_i)^2 - 1)
  diagram_sum = minus_alpha3 * minus_alpha2 * minus_alpha1 + alpha4 * minus_alpha2 * minus_alpha1 + alpha4 * alpha2 * alpha3 + alpha4 * minus_alpha1 * alpha3 + minus_alpha3 * minus_alpha2 * alpha1 + alpha4 * minus_alpha2 * alpha1 + alpha4 * alpha1 * alpha3 + minus_alpha3 * alpha1 * alpha2 + alpha4 * alpha1 * alpha2 + alpha1 * alpha2 * alpha3 + minus_alpha4 * minus_alpha3 * minus_alpha1 + minus_alpha4 * minus_alpha3 * alpha2 + minus_alpha4 * minus_alpha3 * minus_alpha2 + minus_alpha4 * minus_alpha1 * minus_alpha2 + minus_alpha4 * alpha2 * alpha3 + minus_alpha4 * minus_alpha1 * alpha3
  v_cyc = (alpha1 * alpha2 * alpha3 * alpha4 - minus_alpha1 * minus_alpha2 * minus_alpha3 * minus_alpha4) / diagram_sum

This is Development of models of active ion transport for whole-cell modelling: cardiac sodium-potassium pump as a case study (CellML model, repository ModelEngineering/ExplorerSB).

Publication: PMID 15142754

This CellML model runs in both OpenCell and COR.
ABSTRACT: This study presents a method for the reduction of biophysically-based kinetic models for the active transport of ions. A lumping scheme is presented which exploits the differences in timescales associated with fast and slow transitions between model states, while maintaining the thermodynamic properties of the model. The goal of this approach is to contribute to modelling of the effects of disturbances to metabolism, associated with ischaemic heart disease, on cardiac cell function. The approach is illustrated for the sodium-potassium pump in the myocyte. The lumping scheme is applied to produce a 4-state representation from the detailed 15-state model of Lauger and Apell, Eur. Biophys. J. 13 (1986) 309, for which the principles of free energy transduction are used to link the free energy released from ATP hydrolysis (deltaGATP) to the transition rates between states of the model. An iterative minimisation algorithm is implemented to determine the transition rate parameters based on the model fit to experimental data. Finally, the relationship between deltaGATP and pump cycling direction is investigated and compared with recent experimental findings.
The original paper reference is cited below:
Development of models of active ion transport for whole-cell modelling: cardiac sodium-potassium pump as a case study, N. P. Smith and E. J. Crampin, 2004, Progress in Biophysics and Molecular Biology PubMed ID: 15142754